A human gene variant entry

## Variations
  mutations; OmimVar: 613497

## Networks
  Efferocytosis (nt06535)
  Lysosome (nt06551)

## Diseases
  Lysosomal acid lipase deficiency (H00148)

## Drugs that target it
  Sebelipase alfa: D10377<JP/US>

The variant described above: LIPA deficiency
KEGG variant 3988v1, Homo sapiens
Type: Loss of function
Gene: LIPA  lysosomal acid lipase/cholesteryl ester hydrolase isoform 1 precursor

## References
  Bychkov IO et al. The novel synonymous variant in LIPA gene affects splicing and causes lysosomal acid lipase deficiency. Mol Genet Metab 127:212-215 (2019) doi:10.1016/j.ymgme.2019.06.005
